C1b-C2a:O2b-*:C2b-C2b; C2c-C1z:*-O2x:C1a+C1b+C2b-C1a+C1x+C2b; O1a-O2x:*-C1z:C1z-C1z
KEGG reaction class RC03503 (atom-type changes at the reaction centre, the different atoms and the matched atoms)

## Substrate-product pairs
- Copal-8-ol diphosphate / Manoyl oxide
- Peregrinol diphosphate / (13R)-9,13-Epoxylabd-14-ene

## Reactions
- Peregrinol diphosphate <=> (13R)-9,13-Epoxylabd-14-ene + Diphosphate (R11856)
- Copal-8-ol diphosphate <=> Manoyl oxide + Diphosphate (R11857)
